Candidate Homo sapiens genes, from OCR of the figure and alias matching: CD36, SFN

Caption: Detoxification pathway scheme showing isothiocyanates and indoles effect. SFN, Sulforaphane; AITC, Allyl isothiocyanate; PEITC, Phenyl isothiocyanate; BITC, Benzyl isothiocyanate; I3C, Indole-3-carbinol; DIM, diindolylmethane.
Paper: Mechanisms Underlying Biological Effects of Cruciferous Glucosinolate-Derived Isothiocyanates/Indoles: A Focus on Metabolic Syndrome. Montserrat Esteve. Front Nutr. 2020;7:111. PMC7492599, F3
Pathway figure: Detoxification pathway scheme showing isothiocyanates and indoles effect
